Neuronal circuit diagram of the light input pathway in the tadpole retina
Wiring the retinal circuits activated by light during early development. Gabriel E Bertolesi, et al. Neural Dev. 2014;9:3-3. PMC3937046, Figure 7

Neuronal circuit diagram of the light input pathway in the tadpole retina. Cells expressing c-fos in response to a first exposure to light are shown in gray, and we propose that they correspond to second-order or third-order neurons. Photosensitive cells (>>>) do not express c-fos as they are first-order neurons. Melanopsin-expressing retinal ganglion cells (mRGCs) induce c-fos in response to light, either by serving as first-order neurons because of their intrinsic photosensitivity, or via a role as a second-order or third-order neuron that receives synaptic inputs from other retinal cells. The classic IF circuit is present in both the central and peripheral retina. In lower vertebrates, rods (R) and cones (C) in the ONL are connected via gap junctions (black ovals) and synapse directly on a single class of On-BCs (Otx2+ / Isl1+), which drive activity in a sub-population of ACs (Pax6− / Isl1−) []. Finally, the pathway drives c-fos expression in two equally abundant RGC sub-populations (Pax6− / Isl1+ and Pax6+ / Isl1+). Not illustrated are the cells of the retinal IF circuit that do not express c-fos in response to light: the HCs, Off-BCs, and Pax6+ and/or Isl1+ ACs. The cells involved in non-image-forming (NIF) tasks express melanopsin and are preferentially distributed in the peripheral retina. These include the mHCs (Prox1+),mRGCs (Pax6+ / Isl1−), and dopaminergic (TH+) ACs that turn on c-fos with blue light. Three possible connections may induce c-fos expression in the TH + ACs: 1) PR-initiated inputs from On-BCs to mRGCs and/or TH + ACs; 2) synaptic interaction between an mRGC axon collateral with INL cells [] to provide a retrograde signal from mRGCs to TH + ACs []; and 3) a circuit that may only exist in lower vertebrates, whereby mHCs act as first-order neurons, and interplexiform (TH+) ACs link mHCs to mRGCs.

Text mining of the figure suggests these Homo sapiens genes: OTX2, ISL1, PROX1, PAX6, TH, IS1
